Interconnections of gut microbiome and obesity-associated cancer
Unraveling molecular interconnections and identifying potential therapeutic targets of significance in obesity-cancer link. Alanoud Abdulla, et al. J Natl Cancer Cent. 2025 Feb;5(1). PMC11873641, F5

Interconnections of gut microbiome and obesity-associated cancer. The interplay between diet, adipose tissue, gut microbiota dysbiosis, immune system and intestinal permeability leads to the development of obesity-induced gastrointestinal cancer. High-fat diet induces alterations in gut microbiota composition (gut dysbiosis) that increases the population of LPS-producing bacteria in the gut. This results in the downregulation of the expression of TJ proteins, leading to increased permeability of intestinal epithelial cells. Consequently, the defective intestinal barrier increasingly translocate LPS as well as bacteria and viruses. In circulation, LPS binds to macrophages, triggering immune activation via TLR signaling pathways and an upsurge in the release of proinflammatory cytokines such as IL-6, thus inducing inflammation. Additionally, gut dysbiosis induces hematopoietic dysfunction and metabolic alterations. Consumption of a high-fat diet promotes an increase in adipose tissue and fat mass as well as the risk of obesity, disrupting adipocyte function. This leads to increased release of leptin and resistin, which contribute to the amplification of inflammatory signaling pathways. All of these pathways contribute to the development of obesity-associated gastrointestinal cancers by creating an inflammatory environment conducive for tumorigenesis. Thus, this signifies the complex and interconnected relationship between diet, gut dysbiosis, obesity and GI cancers. IL-6, interleukin-6; LPS, liposaccharide; TJ, tight junctions; TLR, Toll-like receptor; TNF-α, tumor necrosis factor alpha

Candidate Homo sapiens genes, from OCR of the figure and alias matching: CD36, FAT1, IRF6, SEMA6A, TLR1, TLR2, TLR3, TLR4, TLR5, TLR6, TLR7, TLR8, TLR9, TLR10, TNF, GNAO1, GNAI1, GNAI2, GNAI3, GNAT1, GNAT2, GNAT3, GNAZ
